Cholestanols
Gallus gallus, Comparative Toxicogenomics Database, MeSH D002777

Cholestanols results in increased activity of protein:
- NR1I2 (PMID 15718292)
